Organism: Mus musculus
Source: PhosphoSitePlus regulatory sites

Modified sites with a known effect (5):
- S52 phosphorylation: RNRYRDVsPYDHSRV | domain Y_phosphatase | function: phosphorylation; enzymatic activity, induced | process: carcinogenesis, induced; apoptosis, inhibited | note: dephosphorylates CD3Z | PMID 37000627
- T179 phosphorylation: ISHFHYTtWPDFGVP | domain Y_phosphatase | function: molecular association, regulation; intracellular localization | process: apoptosis, induced | protein binding: STAT3 (induced) | note: nuclear translocation | PMID 29207596
- T261 phosphorylation: YRMGLIQtPDQLRFS | domain Y_phosphatase | function: phosphorylation; enzymatic activity, induced | process: carcinogenesis, induced; apoptosis, inhibited | note: dephosphorylates CD3Z | PMID 37000627
- S298 phosphorylation: ELSKEDLsPICDHSQ | function: phosphorylation; enzymatic activity, induced | process: carcinogenesis, induced; apoptosis, inhibited | note: dephosphorylates CD3Z | PMID 37000627
- S304 phosphorylation: LSPICDHsQNRVMVE | function: phosphorylation; enzymatic activity, induced | process: carcinogenesis, induced; apoptosis, inhibited | note: dephosphorylates CD3Z | PMID 37000627

Protein: Ptpn2 (protein tyrosine phosphatase, non-receptor type 2)
Protein type: EC 3.1.3.48; Motility/polarity/chemotaxis; PHOSPHATASE; Protein phosphatase, tyrosine (non-receptor)
UniProt: Q06180
